LXR activation leading to hepatic steatosis
Homo sapiens pathway, WikiPathways WP5731
Classified as: liver disease pathway; fatty liver disease; hepatocyte

Molecular Adverse Outcome Pathway for AOP 34, "LXR activation leading to hepatic steatosis". Key Event nodes and the relationships between them are from AOP-Wiki RDF 97191db (2026-08-01); the green pathway nodes are the molecular pathways mapped to each Key Event and approved in the molAOP Builder (snapshot 2026-08-13).

Steps of the pathway (the order is not curated; it follows the arrows of the diagram):
1. KE345: N/A, Liver Steatosis -- [Nonalcoholic fatty liver disease]
2. KE345: N/A, Liver Steatosis -- [Fatty acid and lipoprotein transport in hepatocytes]
3. KE167: Activation, LXR -- [Liver X receptor pathway]
4. KE167: Activation, LXR leads to KE264: Activation, SREBP-1c
5. KE167: Activation, LXR leads to KE116: Activation, FAS
6. KE167: Activation, LXR leads to KE258: Activation, SCD-1
7. KE167: Activation, LXR leads to KE66: Activation, ChREBP
8. KE167: Activation, LXR leads to KE54: Up Regulation, CD36
9. KE264: Activation, SREBP-1c -- [Sterol regulatory element-binding proteins (SREBP) signaling]
10. KE264: Activation, SREBP-1c leads to KE89: Synthesis, De Novo Fatty Acid (FA)
11. KE89: Synthesis, De Novo Fatty Acid (FA) -- [Fatty acid biosynthesis]
12. KE89: Synthesis, De Novo Fatty Acid (FA) leads to KE291: Accumulation, Triglyceride
13. KE291: Accumulation, Triglyceride -- [Triacylglyceride synthesis]
14. KE291: Accumulation, Triglyceride -- [Fatty acid and lipoprotein transport in hepatocytes]
15. KE291: Accumulation, Triglyceride leads to KE177: Increase, Mitochondrial dysfunction
16. KE177: Increase, Mitochondrial dysfunction -- [Electron transport chain: OXPHOS system in mitochondria]
17. KE177: Increase, Mitochondrial dysfunction -- [Mitochondrial complex I assembly model OXPHOS system]
18. KE177: Increase, Mitochondrial dysfunction -- [Mitochondrial beta-oxidation]
19. KE177: Increase, Mitochondrial dysfunction -- [Mitochondrial carrier deficiency associated with shuttle disturbances]
20. KE177: Increase, Mitochondrial dysfunction -- [Oxidative phosphorylation]
21. KE177: Increase, Mitochondrial dysfunction -- [TCA cycle (aka Krebs or citric acid cycle)]
22. KE116: Activation, FAS leads to KE89: Synthesis, De Novo Fatty Acid (FA)
23. KE258: Activation, SCD-1 leads to KE89: Synthesis, De Novo Fatty Acid (FA)
24. KE66: Activation, ChREBP leads to KE89: Synthesis, De Novo Fatty Acid (FA)
25. KE54: Up Regulation, CD36 leads to KE115: Increase, Fatty acid influx
26. KE115: Increase, Fatty acid influx -- [Fatty acid transporters]
27. KE115: Increase, Fatty acid influx leads to KE291: Accumulation, Triglyceride
28. KE228: peroxisome proliferator activated receptor promoter demethylation -- [PPAR signaling]
29. KE228: peroxisome proliferator activated receptor promoter demethylation leads to KE54: Up Regulation, CD36

Linked pathways: Nonalcoholic fatty liver disease; Fatty acid transporters; Mitochondrial carrier deficiency associated with shuttle disturbances; Fatty acid biosynthesis; TCA cycle (aka Krebs or citric acid cycle); Mitochondrial beta-oxidation; Liver X receptor pathway; Electron transport chain: OXPHOS system in mitochondria; Fatty acid and lipoprotein transport in hepatocytes; PPAR signaling; Oxidative phosphorylation; Mitochondrial complex I assembly model OXPHOS system; Sterol regulatory element-binding proteins (SREBP) signaling; Triacylglyceride synthesis
Notes on components:
- [Nonalcoholic fatty liver disease]: molAOP Builder mapping: medium confidence, causative connection; assessment relationship=causative, basis=known, specificity=includes, coverage=minor; approved 2026-07-29T16:51:24.930671
- [Fatty acid transporters]: molAOP Builder mapping: high confidence, undefined connection; assessment relationship=None, basis=None, specificity=None, coverage=None; approved 2026-05-10T11:13:43.598526
- [Mitochondrial carrier deficiency associated with shuttle disturbances]: molAOP Builder mapping: medium confidence, causative connection; assessment relationship=None, basis=None, specificity=None, coverage=None; approved 2026-03-01T12:25:08.715823
- [Fatty acid biosynthesis]: molAOP Builder mapping: high confidence, other connection; assessment relationship=None, basis=None, specificity=None, coverage=None; approved 2026-05-10T11:13:49.668075
- [TCA cycle (aka Krebs or citric acid cycle)]: molAOP Builder mapping: medium confidence, undefined connection; assessment relationship=None, basis=None, specificity=None, coverage=None; approved 2026-05-11T18:32:08.534730
- [Mitochondrial beta-oxidation]: molAOP Builder mapping: medium confidence, undefined connection; assessment relationship=None, basis=None, specificity=None, coverage=None; approved 2026-05-11T18:35:50.387531
- [Liver X receptor pathway]: molAOP Builder mapping: high confidence, causative connection; assessment relationship=causative, basis=known, specificity=specific, coverage=keysteps; approved 2026-07-29T16:51:24.932367
- [Electron transport chain: OXPHOS system in mitochondria]: molAOP Builder mapping: high confidence, other connection; assessment relationship=bidirectional, basis=known, specificity=includes, coverage=keysteps; approved 2026-07-29T16:51:24.932272
- [Fatty acid and lipoprotein transport in hepatocytes]: molAOP Builder mapping: medium confidence, causative connection; assessment relationship=causative, basis=likely, specificity=includes, coverage=keysteps; approved 2026-07-29T16:51:24.930588
- [PPAR signaling]: molAOP Builder mapping: medium confidence, causative connection; assessment relationship=causative, basis=possible, specificity=includes, coverage=minor; approved 2026-07-29T16:51:24.931857
- [Oxidative phosphorylation]: molAOP Builder mapping: high confidence, other connection; assessment relationship=None, basis=None, specificity=None, coverage=None; approved 2026-07-23T09:05:45.158003
- [Mitochondrial complex I assembly model OXPHOS system]: molAOP Builder mapping: high confidence, responsive connection; assessment relationship=None, basis=None, specificity=None, coverage=None; approved 2026-07-29T17:45:03.200664
- [Fatty acid and lipoprotein transport in hepatocytes]: molAOP Builder mapping: high confidence, causative connection; assessment relationship=causative, basis=likely, specificity=includes, coverage=keysteps; approved 2026-07-29T16:51:24.931274
- [Sterol regulatory element-binding proteins (SREBP) signaling]: molAOP Builder mapping: high confidence, causative connection; assessment relationship=causative, basis=known, specificity=includes, coverage=keysteps; approved 2026-07-29T16:51:24.931420
- [Triacylglyceride synthesis]: molAOP Builder mapping: high confidence, causative connection; assessment relationship=causative, basis=known, specificity=specific, coverage=keysteps; approved 2026-07-29T16:51:24.931348
References:
- Martens M et al. (2022) Providing Adverse Outcome Pathways from the AOP-Wiki in a Semantic Web Format to Increase Usability and Accessibility of the Content Appl In Vitro Toxicol. PMID 35388368
- Martens M et al. (2018) Introducing WikiPathways as a Data-Source to Support Adverse Outcome Pathways for Regulatory Risk Assessment of Chemicals and Nanomaterials Front Genet. PMID 30622555